Organism: Homo sapiens

Regulation collected from pathway and interaction resources:
- AR (Androgen receptor) regulates transcription of [this gene product] [HTRIdb; PMID 20610535]
- Binding partners, no direction known: CANX [HINT, IntAct; PMID 22314232, 29568061, 35271311]; CFTR [HINT, SPIKE; PMID 17110338, 26618866, 29924966, 17145710]; HSPA5 [BioGRID, Lit-BM-17; PMID 22796945, 26085089]

Intercellular roles and location: intracellular, transmembrane

Target: SEC61A1
Identifier: P61619
Protein name: Protein transport protein Sec61 subunit alpha isoform 1